SUCLA2 (Homo sapiens): relations recorded in INOH
Pathway Commons derived these pairs by rule from the database's reactions. Any PMIDs belong to those reactions, and may not test the pair. Where INOH names a whole class, such as kinases, every member is listed, tested or not.

SUCLA2 controls consumption of ADP; Orthophosphate.
SUCLA2 controls production of ATP.